Relations of Homo sapiens ABCC1 in PhosphoSitePlus, through Pathway Commons

ABCC1 has its phosphorylation controlled by CSNK2A1 [PMID 22695718].